CNTN5
Organism: Homo sapiens
Protein name: Contactin-5

Ligands in cell-cell communication lists:
- FSTL5 (Follistatin-related protein 5): listed by Cellinker (via LIANA), LIANA consensus, NicheNet v2
- APLP1 (Amyloid beta precursor like protein 1): listed by ConnectomeDB2025; PMID 34958801
- APLP2 (Amyloid beta precursor like protein 2): listed by ConnectomeDB2025; PMID 34958801
- APP (Amyloid-beta precursor protein): listed by ConnectomeDB2025; inferred from the human pair; PMID 34958801
- CHL1 (Neural cell adhesion molecule L1-like protein): listed by NicheNet v2
- IL1RAPL1 (Interleukin-1 receptor accessory protein-like 1): listed by Cellinker (via LIANA)
- IL1RAPL2 (X-linked interleukin-1 receptor accessory protein-like 2): listed by Cellinker (via LIANA)
- PTPRG (Receptor-type tyrosine-protein phosphatase gamma): listed by ConnectomeDB2025; inferred from the human pair; PMID 20133774